A KEGG ortholog group

[Reactions catalysed]
- 3,4-Dihydroxybenzoate + Oxygen <=> 4-Carboxy-2-hydroxymuconate semialdehyde (R01632)
- Gallate + Oxygen <=> (1E,3E)-4-Hydroxybuta-1,3-diene-1,2,4-tricarboxylate (R03550)
- 3-O-Methylgallate + Oxygen <=> 2-Pyrone-4,6-dicarboxylate + Methanol (R04280)
- 3-O-Methylgallate + Oxygen <=> 4-Carboxy-2-hydroxy-6-methoxy-6-oxohexa-2,4-dienoate (R09272)
- Gallate + Oxygen <=> (1E)-4-Oxobut-1-ene-1,2,4-tricarboxylate (R09565)

[Pathways]
- Benzoate degradation (map00362)
- Polycyclic aromatic hydrocarbon degradation (map00624)
- Aminobenzoate degradation (map00627)
- Metabolic pathways (map01100)
- Microbial metabolism in diverse environments (map01120)

[Functional classification]
- Enzymes > 1. Oxidoreductases > 1.13  Acting on single donors with incorporation of molecular oxygen (oxygenases) > 1.13.11  With incorporation of two atoms of oxygen > 1.13.11.8  protocatechuate 4,5-dioxygenase
- Dioxygenases [br01602.html] > Dioxygenases in aromatic ring cleavage

Name of this ortholog: protocatechuate 4,5-dioxygenase, beta chain
KEGG ortholog K04101
Symbol: ligB
EC: 1.13.11.8

[Cross-references]
- GO: 0018579

[References]
- Noda Y et al. Molecular cloning of the protocatechuate 4,5-dioxygenase genes of Pseudomonas paucimobilis. J Bacteriol 172:2704-9 (1990) PMID:2185230
